Pathway figure: Transcriptome Analysis of Chloris virgata, Which Shows the Fastest Germination and Growth in the Major Mongolian Grassland Plant
Paper: Transcriptome Analysis of Chloris virgata, Which Shows the Fastest Germination and Growth in the Major Mongolian Grassland Plant. Byambajav Bolortuya, et al. Front Plant Sci. 2021;12:684987. PMC8275185, F11
Text mining of the figure suggests these Homo sapiens genes: SKP1, DLK2, LAT

Caption: Strigolactone signaling and biosynthesis pathway following Chloris virgata. (A) The possible SLs signaling pathway in C. virgata. D14, dwarf 14; DLK2, D14 like 2; MAX2, more axillary branches 2; SKP1, S phase kinase-associated protein 1; SMXL7, suppressor of MAX2 1 like 7; BRC1, branched 1. (B) SLs biosynthesis pathway in C. virgata. D27, dwarf 27. The arrows indicate each steps.
